Pathway figure: Mitochondrial dysfunction in kidney injury, inflammation, and disease: potential therapeutic approaches
Paper: Mitochondrial dysfunction in kidney injury, inflammation, and disease: potential therapeutic approaches. Divya Bhatia, et al. Kidney Res Clin Pract. 2020 Sep 30;39(3):244-258. PMC7530368, F2
Candidate Homo sapiens genes, from OCR of the figure and alias matching: NOX4, RIPK3, MROS, CGAS, IFNG, IL1B

Caption: Mitochondrial aberrations play important roles in promoting glomerular and tubulointerstitial inflammation and fibrosis during AKI and CKD. The contributors to mitochondrial dysfunction-induced renal inflammation during AKI include: 1) activation of necroptosis via tumor necrosis factor-alpha (TNFα) and receptor-interacting protein kinase-3 (RIPK3)-mediated NADPH oxidase-4 (NOX4) recruitment to the mitochondria or through the mitochondrial permeability transition pore (MPTP), 2) mitochondrial fragmentation through increased fission and decreased fusion, and 3) damaged mitochondria-derived mitochondrial DNA (mtDNA)-mediated inflammatory response through the activation of the cyclic GMP-AMP synthase (cGAS) stimulator of interferon genes (STING) pathway. The activation of mitophagy after AKI could be a renoprotective response against mitochondrial-derived reactive oxygen species (mROS) production. Reduction in mitochondrial fatty acid oxidation (FAO), loss of cristae, and impaired mitochondrial biogenesis and decreases in mitochondrial fusion and mitophagy resulting in mitochondrial fragmentation, superoxide production, and reduced adenosine triphosphate (ATP) content all contribute to an increase in tissue damage and inflammatory and fibrotic responses in CKD.FA, fatty acid; IFNγ, interferon gamma; IL, interleukin.
